Reaction: CO2 (MNXM13) + 2-furoate (MNXM4290) = H(+) (MNXM1) + 2,5-dicarboxyfuran (MNXM34581)
Mass and charge balanced.
Compounds:
- CO2 (MNXM13; chebi:16526), CO2, charge 0, SMILES O=C=O
- 2-furoate (MNXM4290; chebi:16739), C5H3O3, charge -1, SMILES O=C([O-])C1=CC=CO1
- H(+) (MNXM1; mnx:PROTON), H, charge 1, SMILES [H+]
- 2,5-dicarboxyfuran (MNXM34581; chebi:83389), C6H2O5, charge -2, SMILES O=C([O-])C1=CC=C(C(=O)[O-])O1

The same reaction in each source database:
- KEGG: 2,5-Furandicarboxylate <=> 2-Furoate + CO2
- MetaCyc: H+ + furan-2,5-dicarboxylate => 2-furoate + CO2
- ModelSEED: H+ + 2,5-furan dicarboxylate = CO2 + 2-Furoate

Names: RXN-13093.c

Source identifiers: KEGG R10213, MetaCyc RXN-13093, ModelSEED rxn23378
MetaNetX MNXR113576
